Adipor2
Organism: Mus musculus
Protein name: Adiponectin receptor protein 2

Ligands in cell-cell communication lists:
1. Adipoq (Adiponectin): listed by Baccin 2020, Cain 2020, CellChatDB v2, CellTalkDB, ConnectomeDB2025, LIANA mouse consensus, NicheNet v1, OmniPath ligrecextra, Skelly 2018, Yuzwa 2016; ADIPONECTIN signalling; secreted signaling; stimulation; secreted ligand; curators' verdict: correct; PMID 21284979, 12802337, 16622416, 12802330